(4S)-beta-phellandrene synthase (geranyl-diphosphate-cyclizing)
KEGG ortholog K22053
Symbol: AG8
EC: 4.2.3.52

Functional classification
  KEGG Orthology (KO) > Not Included in Pathway or Brite > Unclassified: metabolism > Enzymes with EC numbers
  Enzymes > 4. Lyases > 4.2  Carbon-oxygen lyases > 4.2.3  Acting on phosphates > 4.2.3.52  (4S)-beta-phellandrene synthase (geranyl-diphosphate-cyclizing)

References
  Bohlmann J et al. cDNA cloning, characterization, and functional expression of four new monoterpene synthase members of the Tpsd gene family from grand fir (Abies grandis). Arch Biochem Biophys 368:232-43 (1999) PMID:10441373
